Organism: Homo sapiens
Assembly: Heterodimer

Components:
S-adenosyl-L-methionine (CHEBI:15414), 1 copy
MTERF4 (Transcription termination factor 4, mitochondrial, UniProt Q7Z6M4), 1 copy
NSUN4 (5-cytosine rRNA methyltransferase NSUN4, UniProt Q96CB9), 1 copy

PDB structures: 4fp9, 4fzv
Evidence: physical interaction evidence used in manual assertion (ECO:0000353); intact:EBI-16012941
References: PMID 22949673, PMID 34609277, PMID 34315873

Complex: MTERF4-NSUN4 mitochondrial ribosomal assembly complex
Complex Portal accession: CPX-885

Sequester helices H68-71 of the 16S rRNA and maintains this in an open, immature conformation, exposing the functionally important regions of rRNA for modification by the MRM2 methyltransferase (Q9UI43) and quality control interactions with the conserved mitochondrial GTPase MTG2 (Q9H4K7). NSUN4 has 5-methylcytosine rRNA methyltransferase complex which targets C911 of the 12S rRNA in the 28S small ribosomal subunit (CPX-5225) but this may be independent of complex formation.

Properties: MTERF4 consists of repeated MTERF-motifs and its carboxyl-terminal domain binds NSUN4 through conserved polar and hydrophobic interactions. There is a positively charged RNA binding path along the concave and convex sides of MTERF4 that extends into the active site of NSUN4.

Gene Ontology: rRNA binding (GO:0019843); mitochondrial large ribosomal subunit assembly (GO:1902775); rRNA processing (GO:0006364)